F2 (Homo sapiens): relations recorded in Comparative Toxicogenomics Database
Pathway Commons computed the links between genes from records about chemicals. Many just mean that two genes share a chemical or a treatment in the cited papers.

F2 catalyses a step that follows the step catalysed by ABL1 [PMID 2030746, 33070465, 35288162]; ACE [PMID 14738173, 26385185]; ACSL5 [PMID 2030746, 32347412, 35288162]; ADRB2 [PMID 17369603, 26385185]; ANXA1 [PMID 21777521, 26385185]; BIRC5 [PMID 2030746, 32497533, 35288162]; CAT [PMID 10899936, 26385185]; CES1 [PMID 16293890, 21049984]; CES2 [PMID 16293890, 21049984]; CPT2 [PMID 2030746, 35288162]; CSF2 [PMID 2030746, 32347412, 35288162]; DUSP1 [PMID 21911040, 26385185]; EGF [PMID 17805209, 26385185]; FADS1 [PMID 16293890]; FAM66C [PMID 2030746, 34418280, 35288162]; FASN [PMID 2030746, 26670611, 35288162]; FGF20 [PMID 12360478, 26385185]; GSTM2 [PMID 10905636, 26385185]; GSTM3 [PMID 10905636, 26385185]; HIF1A [PMID 20042640, 26385185]; HMOX1 [PMID 19428335, 22155307, 26385185]; HPGD [PMID 19584167, 26385185]; IL10 [PMID 7582491, 12548226, 26385185]; IL1A [PMID 8218930, 15167967, 21513769, 26385185]; IL1B [PMID 1515551, 7582491, 9266823, 11229466, 11854442, 12512699 and 25 more].
F2 catalyses a step that follows the step catalysed by INS [PMID 2030746, 26739624, 35288162]; KCND2 [PMID 2030746, 34418280, 35288162]; KHK [PMID 2030746, 19158351, 35288162]; MFN2 [PMID 2030746, 24898700, 35288162]; MIR23B [PMID 2030746, 34418280, 35288162]; MT-CO3 [PMID 2030746, 17428446, 35288162]; MYH7 [PMID 2030746, 29741611, 35288162]; NOS2 [PMID 21147091, 26385185]; PARP1 [PMID 2030746, 21767558, 35288162]; PDGFA [PMID 19201774, 26385185]; PLA2G5 [PMID 9495842, 16293890]; PLD1 [PMID 17640750, 26385185]; PLD2 [PMID 17640750, 26385185]; PPARG [PMID 2030746, 26670611, 35288162]; PTGES [PMID 17369862, 19428335, 20042640, 26385185]; PTGES2 [PMID 26385185]; PTGS1 [PMID 10231640, 10718109, 14508638, 16894348, 17084486, 19751497 and 1 more]; PTGS2 [PMID 7575673, 8621535, 8662662, 9266823, 9705326, 10231640 and 54 more]; SIRT1 [PMID 20844277, 23257246, 26385185]; SLC25A14 [PMID 2030746, 20600837, 35288162]; SLC2A4 [PMID 2030746, 34904774, 35288162]; SLC46A1 [PMID 2030746, 21879757, 35288162]; SNCA [PMID 2030746, 24989254, 35288162]; SOD2 [PMID 14514642, 26385185]; TGFB1 [PMID 2030746, 35288162, 35366062].
F2 catalyses a step that follows the step catalysed by TNF [PMID 1515551, 1993070, 2030746, 9576062, 12743569, 15489888 and 12 more]; TP53 [PMID 2030746, 21042727, 33070465, 35288162]; UCP1 [PMID 2030746, 26670611, 35288162]; VDAC1 [PMID 2030746, 22858589, 35288162]; VEGFA [PMID 21681689, 26385185].
F2 catalyses a step that precedes the step catalysed by AGT [PMID 8408661, 17666345, 22207716, 22244921, 28235592]; AKR1C2 [PMID 11158055, 22207716]; AKR1C3 [PMID 19010312, 20036328, 22207716, 25463305]; AKR1C4 [PMID 11158055, 22207716]; AKR1D1 [PMID 18624455, 22207716]; CGA [PMID 18401014, 19228890, 19603415, 20610540, 22207716, 25016925 and 3 more]; CXCL8 [PMID 15780010, 22207716]; FSHB [PMID 15967414, 16837613, 17954979, 19228890, 20660033, 22207716 and 2 more]; GJA1 [PMID 15342215, 17687502]; IFNG [PMID 8408661, 22244921, 28242320, 34352350]; IL4 [PMID 10027849, 16293890, 23688403]; INHBA [PMID 20660033, 22207716]; INS [PMID 8408661, 15342215, 20960276, 22244921, 26364587]; LHB [PMID 15525572, 15967414, 16303614, 16522735, 17379658, 17760987 and 8 more]; MPO [PMID 8408661, 22244921, 34085520]; NOS3 [PMID 8408661, 20562903, 22244921]; OAS1 [PMID 15342215, 15732009]; PANX1 [PMID 15342215, 19213873]; PTH [PMID 2125206, 15891005]; SRD5A1 [PMID 22207716, 23183084, 25463305]; TGFB1 [PMID 18635743, 22207716]; TNF [PMID 8408661, 10027849, 16293890, 16784723, 22244921, 32613688]; VDR [PMID 2125206, 15883634, 16048257].
F2 changes the state of ABCG5 [PMID 17055487, 22207716]; ABCG8 [PMID 17055487, 22207716]; ADRB2 [PMID 2125206, 11752207]; AHR [PMID 10478797, 22207716]; ALB [PMID 2125206, 17274600, 22519414]; ALG2 [PMID 2125206, 18997320, 22244921]; ALOX5 [PMID 2125206, 7577949, 22244921]; ALPP [PMID 2125206, 16815919, 22244921]; ANXA5 [PMID 2125206, 11578147, 16076491, 22244921]; AOC1 [PMID 2125206, 12072962, 22244921]; APP [PMID 2125206, 12182891]; AR [PMID 12676605, 17021048, 17804755, 20438827, 22207716]; ARG1 [PMID 2125206, 15248756, 18802628]; BID [PMID 2125206, 8408661, 15126337, 19284563, 22207716, 22244921 and 2 more]; CALM1 [PMID 2125206, 15381065, 15628869, 22244921]; CAPN1 [PMID 2125206, 22244921, 31398423]; CASP3 [PMID 2125206, 8408661, 10222263, 15126337, 22207716, 22244921 and 2 more]; CASP7 [PMID 8408661, 10222263, 22244921]; CASP9 [PMID 2125206, 29115570]; CASR [PMID 2125206, 22244921]; CCL2 [PMID 2125206, 19132727]; CCL5 [PMID 8408661, 13678430, 22244921]; CDK2 [PMID 18850315, 22207716]; CDK5R1 [PMID 2125206, 18242949, 22244921]; CDKN1A [PMID 18850315, 22207716].
F2 changes the state of CDKN1B [PMID 18850315, 22207716]; CHRNA4 [PMID 11517245, 22207716]; CHRNB2 [PMID 11517245, 22207716]; COMMD1 [PMID 16051184, 18940794]; CP [PMID 2125206, 17242517, 22244921]; CRH [PMID 20702571, 22207716]; CRHR1 [PMID 20702571, 22207716]; CXCL10 [PMID 8408661, 13678430, 22244921]; CXCL8 [PMID 2125206, 19132727, 19263519]; CYCS [PMID 8408661, 10222263, 10356289, 10358093, 22244921]; CYP17A1 [PMID 14522586, 22207716]; CYP2C9 [PMID 21768169, 22207716]; EDN1 [PMID 21795739, 22207716]; ESR1 [PMID 2125206, 14640689]; ESR2 [PMID 19913605, 22207716]; F2R [PMID 1310695, 1313429, 1328213, 1652467, 1654318, 1672265 and 11 more]; F8 [PMID 1569180, 1569181, 1851341, 1930190, 1973901, 2104766 and 25 more]; FOS [PMID 2125206, 22561169]; FOXO1 [PMID 21768169, 22207716]; G6PC1 [PMID 21768169, 22207716]; GABBR1 [PMID 2125206, 15627515, 22244921]; GABBR2 [PMID 2125206, 15627515, 22244921]; GAST [PMID 2125206, 9277405, 22244921]; GH1 [PMID 12471042, 15772906, 16051184, 22207716]; GNRH1 [PMID 10566683, 22207716].
F2 changes the state of GUCY1A1 [PMID 2125206, 8408661, 22171090, 22244921]; GUCY1B1 [PMID 2125206, 8408661, 22171090, 22244921]; HDAC1 [PMID 2125206, 34800614]; HDAC3 [PMID 2125206, 34800614]; HDAC8 [PMID 2125206, 16681389]; HNF4A [PMID 21768169, 22207716]; HPRT1 [PMID 8408661, 22244921, 22303861, 28454271]; HSD17B10 [PMID 22207716, 25526675]; IDH3A [PMID 2125206, 16737955]; IDH3G [PMID 2125206, 16737955]; IDO1 [PMID 8408661, 16834326, 22244921]; IFNG [PMID 2125206, 8408661, 13678430, 17291400, 22244921]; IGF1 [PMID 8817670, 11739083, 12379487, 12466191, 15809018, 17047378 and 1 more]; IGFBP1 [PMID 20085912, 22207716, 26604029]; IGFBP2 [PMID 15809018, 22207716]; IGFBP3 [PMID 8817670, 11739083, 12379487, 12466191, 15809018, 17047378 and 1 more]; IL10 [PMID 8408661, 13678430, 22244921]; IL11 [PMID 20074812, 22207716]; IL12A [PMID 20130130, 22207716]; IL12B [PMID 20130130, 22207716]; IL18 [PMID 2125206, 32805375]; IL1B [PMID 2125206, 8968517, 21320518, 22244921, 32805375]; IL2 [PMID 2125206, 21320518, 22244921, 25612073]; IL4 [PMID 2125206, 17291400]; IL5 [PMID 8408661, 13678430, 22244921].
F2 changes the state of IL6 [PMID 2125206, 10619928, 11518271, 16134523, 17000234, 17291400 and 3 more]; INHBA [PMID 17636213, 22207716]; INS [PMID 2125206, 31555879]; ITGB1BP2 [PMID 2125206, 22244921, 23184943]; ITIH1 [PMID 2125206, 16768462, 22244921]; ITIH2 [PMID 2125206, 16768462, 22244921]; JUN [PMID 2125206, 22561169]; KCNE1 [PMID 2125206, 16909339]; KCNH3 [PMID 2125206, 12193184]; KCNQ1 [PMID 2125206, 16909339]; LEP [PMID 16048798, 22207716]; MAPK8 [PMID 19944065]; MAPK9 [PMID 19944065]; MARCO [PMID 2125206, 18836211, 22244921]; METAP2 [PMID 2125206, 14534293]; MGP [PMID 2125206, 18369157, 22244921]; MMP2 [PMID 2125206, 22244921, 22314268]; MMP3 [PMID 16009159, 22207716]; MMP7 [PMID 16009159, 22207716]; MMP9 [PMID 2125206, 22244921, 22314268]; MT1A [PMID 8408661, 10548558, 22244921]; MYL9; NCOA1 [PMID 21768169, 22207716]; NOS3; NR1I2 [PMID 14613717, 16054614, 21291553, 22207716].
F2 changes the state of NR1I3 [PMID 21768169, 22207716]; NR3C1 [PMID 16507850, 17509631, 18060946, 22207716]; OCLN [PMID 2125206, 11054866, 22244921]; ORM1 [PMID 8946472, 16901474, 22207716]; ORM2 [PMID 8946472, 22207716]; PARP1 [PMID 2125206, 8408661, 10811113, 15126337, 16024610, 22244921 and 2 more]; PCDH19 [PMID 2125206, 18469813, 22244921]; PCK1 [PMID 21768169, 22207716]; PDGFRA; PGR [PMID 1544902, 4375319, 7414049, 14579009, 14667981, 15189034 and 9 more]; PLEK; PRKCD [PMID 2125206]; PRL [PMID 2125206, 6197504, 20074812, 22207716, 22244921, 26604029 and 1 more]; PRLR [PMID 2125206, 6197504, 22244921]; PTK2 [PMID 2125206, 8408661, 9388267, 9706149, 9755104, 10640419 and 22 more]; PTK2B; RYR1 [PMID 2125206, 15381065, 15628869, 22244921]; S100A13 [PMID 2125206, 16766622, 22244921]; S100A2 [PMID 2125206, 17239974, 22244921]; S100A8 [PMID 2125206, 17050004, 22244921]; S100A9 [PMID 2125206, 17050004, 22244921]; SHBG [PMID 22207716, 25349334]; SLC1A2 [PMID 2125206, 34800614]; SNCA [PMID 2125206, 25416158]; SOD1 [PMID 2125206, 22244921].
F2 changes the state of SUGT1 [PMID 2125206, 22244921, 23184943]; TAB1 [PMID 2125206, 16879102]; TF [PMID 2125206, 8782865, 18546093]; TGFB1 [PMID 2125206, 8968517, 16403803, 22207716]; TJP1 [PMID 2125206, 11054866, 22244921]; TK1 [PMID 8408661, 22244921, 22303861, 28454271]; TNF [PMID 2125206, 8408661, 10413987, 10619928, 12423593, 13678430 and 3 more]; TNFAIP6 [PMID 2125206, 16768462, 22244921]; TNNC1 [PMID 2125206, 18212018, 22244921]; UMOD [PMID 2125206, 22244921, 35263610]; VEGFA [PMID 16888808, 22207716]; WNT5A [PMID 2125206, 22244921, 24658506]; YY1 [PMID 2125206, 34800614].
F2 controls consumption of arachidonic acid [PMID 16293890]; ethanol [PMID 8408661, 22244921].
F2 controls expression of EDN1; ENTPD1; F3 [PMID 19944065]; FOS; IL6; MYC; NPPA; NPPB; PTGS2; SELP.
F2 controls production of ADP [PMID 15342215]; ATP [PMID 15342215]; Ca ++ [PMID 22244921]; nitric oxide [PMID 8408661, 22244921]; phosphatidylinositol [PMID 16051184]; phosphatidylinositol 4-phosphate [PMID 16051184]; progesterone [PMID 22207716]; thromboxane A2 [PMID 10027849]; thromboxane B2 [PMID 10027849, 16293890].
F2 has its expression controlled by NOG [PMID 27188386]; TNF.
F2 has its state changed by ABCB1 [PMID 8001500, 10580886, 15861398, 16376047, 21865289, 23896426 and 1 more]; ABCG2 [PMID 19232821, 21865289, 23896426, 37660740]; AKR1B1 [PMID 21865289, 37257577]; ALAD [PMID 16341691, 19515364, 20510440, 23896426, 30025905, 30081045]; ALDH2 [PMID 23896426, 28212632]; ATOX1 [PMID 23896426, 32278528]; ATP7A [PMID 11350187, 14985339, 15467011, 15923132, 21336677, 23345593 and 5 more]; ATP7B [PMID 16549536, 23896426, 24368744, 24522273, 32278528]; BACH1 [PMID 23896426, 36096218]; CA1 [PMID 23720494, 23896426]; CLDN3 [PMID 23053666, 23896426]; CLDN4 [PMID 23053666, 23896426]; EGF [PMID 1502195, 23896426]; ESR1 [PMID 23896426, 31689473]; F10 [PMID 3052293, 14982929, 25325928, 25352938]; F5 [PMID 3052293, 14982929, 25325928, 25352938]; GCLC [PMID 23896426]; GCLM [PMID 23896426, 25728017]; GSTT1 [PMID 23896426, 25728017]; HECTD4 [PMID 23896426, 28212632]; HSPA1B [PMID 16513158, 23896426]; IFNA1 [PMID 16005709, 23896426]; IFNA13 [PMID 16005709, 23896426]; IFNG [PMID 19306086, 23896426]; IL1A [PMID 1502195, 9278552, 23896426].
F2 has its state changed by IL1B [PMID 1502195, 23896426]; IL6 [PMID 16513158, 20471814, 21333594, 23896426]; ITGB3 [PMID 16675000]; LEP [PMID 10965932, 23896426]; MCOLN1 [PMID 20864526, 23896426]; MIR182 [PMID 22045813, 23896426]; MIR183 [PMID 22045813, 23896426]; MIR96 [PMID 22045813, 23896426]; MT1A [PMID 22995156, 23896426]; MT2A [PMID 20303360, 21328412, 22005883, 23896426]; MTHFR [PMID 23896426, 24583748]; MYL2 [PMID 23896426, 28212632]; NBDY [PMID 23720494, 23896426]; NGB [PMID 19154338, 23896426]; PPCDC [PMID 23720494, 23896426]; PSEN1 [PMID 21239495, 23896426]; SCO1 [PMID 21563821, 23896426]; SCO2 [PMID 21563821, 23345593, 23896426]; SELENBP1 [PMID 23720494, 23896426]; SERPIND1; SLC11A2 [PMID 12388109, 19306086, 22562489, 23896426, 25483413, 28904291]; SLC22A4 [PMID 21865289, 37453608]; SLC22A5 [PMID 21865289, 37453608]; SLC29A4 [PMID 21865289, 37453608]; SLC30A1 [PMID 18615482, 23896426].
F2 has its state changed by SLC30A2 [PMID 17065149, 17126599, 17349999, 19494234, 19496757, 23896426]; SLC30A3 [PMID 17349999, 23896426]; SLC30A5 [PMID 17234632, 23896426]; SLC30A8 [PMID 16984975, 23896426]; SLC31A1 [PMID 23896426, 25594011, 32278528]; SLC31A2 [PMID 23896426, 24522273]; SLC39A1 [PMID 11301334, 12888280, 14525987, 15322118, 17126599, 23896426 and 1 more]; SLC39A14 [PMID 23896426, 28904291]; SLC39A4 [PMID 12801924, 14709598, 15322118, 17126599, 17202136, 23896426]; SLC39A6 [PMID 12839489, 17126599, 18272141, 23896426]; SLC39A8 [PMID 18390834, 22345571, 23896426, 26102734, 34822840]; SLC47A1 [PMID 23896426, 27871888]; SLC47A2 [PMID 23896426, 27871888]; SLC4A7 [PMID 17687451, 23896426]; SLC8A1 [PMID 10329968, 23896426]; SLC9A1 [PMID 21865289]; SMIM1 [PMID 23720494, 23896426]; STIM1 [PMID 23896426, 24953315]; TNF [PMID 7532385, 16513158, 19306086, 22345571, 23896426]; TRPC1 [PMID 23896426, 24953315]; TRPM7 [PMID 23896426, 30770447, 32080757]; TRPV5 [PMID 23896426, 23968883]; TRPV6 [PMID 21146870, 23896426, 23968883]; VDR [PMID 19515364, 20692022, 23433214, 23896426].
F2 is affected by (-)-epigallocatechin 3-gallate [PMID 19944065]; (S)-colchicine [PMID 8574231]; 17alpha-ethynylestradiol [PMID 8950781, 15288212, 15504374, 16522526]; 17beta-estradiol [PMID 23373633, 24223173]; 2,2',5,5'-tetrachlorobiphenyl [PMID 21703328]; 3,3-diphenyl-N-(1-phenylethyl)-1-propanamine [PMID 2030746]; 3-isobutyl-1-methyl-7H-xanthine [PMID 2125206]; 5-fluorouracil [PMID 16709241]; Copper; FREE Fe [PMID 6421970]; Iron [PMID 6421970]; LY294002 [PMID 19814731]; ML-7 [PMID 1643115, 14557824, 15284075]; NS-398 [PMID 10027849, 17379757]; Nicotine [PMID 18805435]; PCB138 [PMID 21703328]; Resveratrol [PMID 15342215, 16051184]; Rosiglitazone [PMID 19556978]; U-73122 [PMID 19814731]; Vincristine [PMID 12542493]; Vitamin E [PMID 10216089]; Y-27632 [PMID 15284075, 16675616]; Zinc deficiency; acetylsalicylic acid [PMID 16675000]; aflatoxin B1 [PMID 20106945].
F2 is affected by aldehyde [PMID 25014914]; all-trans-retinoic acid [PMID 31600526]; amidotrizoic acid [PMID 2020943]; amiodarone [PMID 18974383]; amphetamine [PMID 20118172]; anthra[1,9-cd]pyrazol-6(2H)-one [PMID 19944065]; apigenin [PMID 19814731]; argatroban; aristolochic acid A [PMID 33212167]; arsenite(3-) [PMID 22244921]; aspalathin [PMID 25325928]; aspartame [PMID 15572260]; atorvastatin [PMID 16907931]; benzo[a]pyrene [PMID 27901495, 32234424]; bis(2-ethylhexyl) phthalate [PMID 31163220]; bisphenol A [PMID 30903817, 31601247]; bivalirudin [PMID 1290488, 8456428, 15084542, 16845256, 19644995]; butanal [PMID 26079696]; cadmium atom; calcium dichloride [PMID 25325928]; calmidazolium [PMID 2030746]; cerivastatin [PMID 12067895]; chlorogenic acid [PMID 27704645]; chlorpromazine [PMID 15924885]; clobazam [PMID 16376047].
F2 is affected by clothianidin [PMID 31626844]; colforsin daropate hydrochloride [PMID 2125206]; copper(II) sulfate [PMID 19549813]; cycloheximide [PMID 14630613]; cyclosporin A [PMID 20106945, 23830897, 25562108]; cytarabine [PMID 12542493]; dabigatran [PMID 17911567, 25138021]; dermatan sulfate [PMID 11805133]; dexamethasone [PMID 11733402, 34742744]; dienogest [PMID 15288212]; dorsomorphin [PMID 27188386]; doxorubicin [PMID 12542493, 21865289]; eptifibatide [PMID 16391376]; estrogen [PMID 4688259]; fenofibrate [PMID 9681093]; folic acid [PMID 34742744]; fulvestrant [PMID 31601247]; genistein [PMID 19814731]; gestodene [PMID 8950781, 15504374, 16522526]; heparin [PMID 7509996, 7895349, 8408661, 9740346, 11869846, 16391376 and 1 more]; indometacin [PMID 10027849]; ioxaglic acid [PMID 2020943]; iron(2+) sulfate (anhydrous) [PMID 6421970]; iron(III) citrate [PMID 6421970]; isovitexin 8-C-beta-glucoside [PMID 26126169].
F2 is affected by lead(0); lepirudin; medroxyprogesterone acetate [PMID 1828463, 11733402]; melagatran; methotrexate [PMID 17400583]; nickel atom [PMID 2125206]; nimesulide [PMID 17379757]; olanzapine [PMID 25821032]; paracetamol [PMID 29067470]; pentanal [PMID 26079696]; phenytoin [PMID 16376047]; phorbol 13-acetate 12-myristate [PMID 2125206]; phylloquinone [PMID 2821104]; progestin [PMID 4688259]; propanal [PMID 26079696]; quercetin [PMID 14628445, 15342215, 19814731]; quinapril hydrochloride [PMID 16907931]; silicon dioxide [PMID 25895662]; simvastatin [PMID 12067895, 14630613]; sodium arsenite [PMID 29301061, 29361514, 37682722]; splitomicin [PMID 20978007]; tamoxifen [PMID 8200368]; testosterone enanthate [PMID 8585008]; valproic acid [PMID 25979313]; vorinostat [PMID 27188386].
F2 is affected by warfarin [PMID 9681093]; ximelagatran [PMID 16194202, 17314111]; zinc protoporphyrin [PMID 26385185].
F2 is in a complex with SERPINC1.